Enzyme: glycerol dehydrogenase (acceptor)
EC 1.1.99.22
Class: Oxidoreductases > Acting on the CH-OH group of donors > With unknown physiological acceptors
Systematic name: glycerol:acceptor 1-oxidoreductase
Also called: glycerol:(acceptor) 1-oxidoreductase

## Reaction
glycerol + acceptor = glycerone + reduced acceptor

## Reactions in KEGG
Glycerol + Acceptor <=> Glycerone + Reduced acceptor (R01045)

## Substrates
glycerol; acceptor

## Products
glycerone; reduced acceptor

## Comment
A quinoprotein. Also acts, more slowly, on a number of other polyols including D-sorbitol, D-arabinitol, meso-erythritol, ribitol and propane-1,2-diol.

## Orthologs
D-sorbitol/glycerol dehydrogenase (acceptor) large subunit (sldA, K08261)
D-sorbitol/glycerol dehydrogenase (acceptor) small subunit (sldB, K28751)

## History
EC 1.1.99.22 created 1989

## References
Ameyama et al. Solubilization, purification and properties of membrane-bound glycerol dehydrogenase from Gluconobacter industrius. Agric Biol Chem 49:1001-1010 (1985)
